MNXR196951: reaction in the MetaNetX namespace

Reaction: (2E,4Z,6E)-5-formyl-2-hydroxy-8-oxoocta-2,4,6-trienoate = 2-hydroxy-3-[(1E)-3-oxoprop-1-en-1-yl]-2H-pyran-6-carboxylate
Mass and charge balanced.
Compounds:
- (2E,4Z,6E)-5-formyl-2-hydroxy-8-oxoocta-2,4,6-trienoate (MNXM1368548; metacycM:CPD-18131), C9H7O5, charge -1, SMILES O=C/C=C/C(C=O)=C/C=C(/O)C(=O)[O-]
- 2-hydroxy-3-[(1E)-3-oxoprop-1-en-1-yl]-2H-pyran-6-carboxylate (MNXM164131; metacycM:CPD-18132), C9H7O5, charge -1, SMILES O=C/C=C/C1=CC=C(C(=O)[O-])OC1O

The same reaction in each source database:
- MetaCyc RXN-16814: (2E,4Z,6E)-5-formyl-2-hydroxy-8-oxoocta-2,4,6-trienoate => 2-hydroxy-3-[(1E)-3-oxoprop-1-en-1-yl]-2H-pyran-6-carboxylate
